Relations of Homo sapiens EGLN2 in Comparative Toxicogenomics Database, through Pathway Commons
This database curates links between chemicals and genes. Its gene-to-gene pairs are inferred by rule, often only because both genes are linked to the same chemical, so the cited papers may not show a direct effect.

EGLN2 is affected by 1,10-phenanthroline [PMID 19502547]; 5-chloro-7-iodoquinolin-8-ol [PMID 19502547]; CGP 52608 [PMID 28238834]; N(alpha)-methyl-L-tryptophan [PMID 31054353]; Vitamin E [PMID 19244175]; benzene [PMID 19162166]; benzo[a]pyrene [PMID 27901495]; bisphenol A [PMID 20678512, 32156529]; calcitriol [PMID 21592394]; cisplatin [PMID 27392435]; cobalt dichloride [PMID 15695372]; cobalt(2+) sulfate [PMID 19502547]; dinophysistoxin 1 [PMID 28939011]; testosterone [PMID 21592394]; urethane [PMID 28818685]; valproic acid [PMID 29154799]; zoledronic acid [PMID 20977926].
EGLN2 is in a complex with RORA.